EC 2.1.1.28: phenylethanolamine N-methyltransferase (BRENDA) (part 2 of 3)
Reaction: S-adenosyl-L-methionine + phenylethanolamine = S-adenosyl-L-homocysteine + N-Methylphenylethanolamine

Wu, Q.; Criscione, K.R.; Grunewald, G.L.; McLeish, M.J. Phenylethanolamine N-methyltransferase inhibition: re-evaluation of kinetic data (2004), Bioorg. Med. Chem. Lett., 14, 4217-4220.
Organisms: Homo sapiens
Inhibitors (-): (R)-7-bromo-3-hydroxymethyl-1,2,3,4-tetrahydroisoquinoline; 1-(2,3-dichlorophenyl)ethanamine; 3-fluoromethyl-7-iodo-1,2,3,4-tetrahydroisoquinoline; 7,8-dichloro-1,2,3,4-tetrahydroisoquinoline; 7-sulfonamido-1,2,3,4-tetrahydroisoquinoline; 8,9-dichloro-2,3,4,5-tetrahydro-1H-2-benzazepine; N-(4-chlorophenyl)-3-(fluoromethyl)-1,2,3,4-tetrahydroisoquinoline-7-sulfonamide; R-(+)-7-bromo-3-hydroxymethyl-1,2,3,4-tetrahydroisoquinoline
Ki: 0.0000031 mM for 7,8-dichloro-1,2,3,4-tetrahydroisoquinoline (pH 8.0); 0.0000049 mM for R-(+)-7-bromo-3-hydroxymethyl-1,2,3,4-tetrahydroisoquinoline (pH 8.0); 0.000012 mM for 8,9-dichloro-2,3,4,5-tetrahydro-1H-2-benzazepine (pH 8.0); 0.000073 mM for 3-fluoromethyl-7-iodo-1,2,3,4-tetrahydroisoquinoline (pH 8.0); 0.00009 mM for 1-(2,3-dichlorophenyl)ethanamine (pH 8.0); 0.00027 mM for N-(4-chlorophenyl)-3-(fluoromethyl)-1,2,3,4-tetrahydroisoquinoline-7-sulfonamide (pH 8.0); 0.00028 mM for 7-sulfonamido-1,2,3,4-tetrahydroisoquinoline (pH 8.0)

McMillan, F.M.; Archbold, J.; McLeish, M.J.; Caine, J.M.; Criscione, K.R.; Grunewald, G.L.; Martin, J.L. Molecular recognition of sub-micromolar inhibitors by the epinephrine-synthesizing enzyme phenylethanolamine N-methyltransferase (2004), J. Med. Chem., 47, 37-44.
Organisms: Homo sapiens
Protein: PNMT (P11086)
Substrates and products: S-adenosyl-L-methionine + 4-aminomethyl-1,2,3,4-tetrahydroisoquinoline -> S-adenosyl-L-homocysteine + ?; S-adenosyl-L-methionine + phenylethanolamine -> S-adenosyl-L-homocysteine + N-methylphenylethanolamine
Inhibitors (-): 7-iodo-1,2,3,4-tetrahydroisoquinoline; 7-sulfonamido-1,2,3,4-tetrahydroisoquinoline; 8,9-dichloro-2,3,4,5-tetrahydro-1H-2-benzazepine
Ki: 0.00026 mM for 8,9-dichloro-2,3,4,5-tetrahydro-1H-2-benzazepine; 0.00037 mM for 7-iodo-1,2,3,4-tetrahydroisoquinoline; 0.00056 mM for 7-sulfonamido-1,2,3,4-tetrahydroisoquinoline
KM: 0.047 mM for 4-aminomethyl-1,2,3,4-tetrahydroisoquinoline; 0.07 mM for phenylethanolamine
Crystal structure: in complex with S-adenosyl-L-homocysteien and either 7-iodo-1,2,3,4-tetrahydroisoquinoline or 8,9-dichloro-2,3,4,5-tetrahydro-1H-2-benzazepine or 7-sulfonamido-1,2,3,4-tetrahydroisoquinoline

Gee, C.L.; Tyndall, J.D.; Grunewald, G.L.; Wu, Q.; McLeish, M.J.; Martin, J.L. Mode of binding of methyl acceptor substrates to the adrenaline-synthesizing enzyme phenylethanolamine N-methyltransferase: implications for catalysis (2005), Biochemistry, 44, 16875-16885.
Organisms: Homo sapiens
Protein: PNMT (P11086)
Substrates and products: cis-(1R,2S)-2-amino-1-tetralol + S-adenosyl-L-methionine -> cis-(1R,2S)-2-methylamino-1-tetralol + S-adenosyl-L-homocysteine; octopamine + S-adenosyl-L-methionine -> N-methyloctopamine + S-adenosyl-L-homocysteine; phenylethanolamine + S-adenosyl-L-methionine -> N-methylphenylethanolamine + S-adenosyl-L-homocysteine
Inhibitors (-): trans-(1S,2S)-2-amino-1-tetralol
Ki: 0.0021 mM for trans-(1S,2S)-2-amino-1-tetralol (wild type enzyme, assay mixture consists of 25 microl of 0.5 M phosphate buffer (pH 8.0), 5 microl of [methyl-3H]S-adenosyl-L-methionine containing approximately 2.5 X 10 00000 dpm, varying amounts of phenylethanolamine and unlabeled S-adenosyl-L-methionine, 20 microl enzyme and water at 30°C. The concentration of S-adenosyl-L-methionine is fixed on 5 microM.)
KM: 0.0013 mM for S-adenosyl-L-methionine (mutant E185Q, assay mixture consists of 25 microl of 0.5 M phosphate buffer (pH 8.0), 5 microl of [methyl-3H]S-adenosyl-L-methionine containing approximately 2.5 X 10 00000 dpm, varying amounts of phenylethanolamine and unlabeled S-adenosyl-L-methionine, 20 microl enzyme and water at 30°C.); 0.0017 mM for S-adenosyl-L-methionine (mutant E185A, assay mixture consists of 25 microl of 0.5 M phosphate buffer (pH 8.0), 5 microl of [methyl-3H]S-adenosyl-L-methionine containing approximately 2.5 X 10 00000 dpm, varying amounts of phenylethanolamine and unlabeled S-adenosyl-L-methionine, 20 microl enzyme and water at 30°C.); 0.0034 mM for S-adenosyl-L-methionine (wild type enzyme, assay mixture consists of 25 microl of 0.5 M phosphate buffer (pH 8.0), 5 microl of [methyl-3H]S-adenosyl-L-methionine containing approximately 2.5 X 10 00000 dpm, varying amounts of phenylethanolamine and unlabeled S-adenosyl-L-methionine, 20 microl enzyme and water at 30°C.); 0.0053 mM for cis-(1R,2S)-2-amino-1-tetralol (wild type enzyme, assay mixture consists of 25 microl of 0.5 M phosphate buffer (pH 8.0), 5 microl of [methyl-3H]S-adenosyl-L-methionine containing approximately 2.5 X 10 00000 dpm, varying amounts of phenylethanolamine and unlabeled S-adenosyl-L-methionine, 20 microl enzyme and water at 30°C.); 0.0055 mM for octopamine (wild type enzyme, assay mixture consists of 25 microl of 0.5 M phosphate buffer (pH 8.0), 5 microl of [methyl-3H]S-adenosyl-L-methionine containing approximately 2.5 X 10 00000 dpm, varying amounts of phenylethanolamine and unlabeled S-adenosyl-L-methionine, 20 microl enzyme and water at 30°C.); 0.0067 mM for S-adenosyl-L-methionine (mutant E219Q, assay mixture consists of 25 microl of 0.5 M phosphate buffer (pH 8.0), 5 microl of [methyl-3H]S-adenosyl-L-methionine containing approximately 2.5 X 10 00000 dpm, varying amounts of phenylethanolamine and unlabeled S-adenosyl-L-methionine, 20 microl enzyme and water at 30°C.); 0.014 mM for S-adenosyl-L-methionine (mutant E185D, assay mixture consists of 25 microl of 0.5 M phosphate buffer (pH 8.0), 5 microl of [methyl-3H]S-adenosyl-L-methionine containing approximately 2.5 X 10 00000 dpm, varying amounts of phenylethanolamine and unlabeled S-adenosyl-L-methionine, 20 microl enzyme and water at 30°C.); 0.045 mM for S-adenosyl-L-methionine (mutant Y35F, assay mixture consists of 25 microl of 0.5 M phosphate buffer (pH 8.0), 5 microl of [methyl-3H]S-adenosyl-L-methionine containing approximately 2.5 X 10 00000 dpm, varying amounts of phenylethanolamine and unlabeled S-adenosyl-L-methionine, 20 microl enzyme and water at 30°C.); 0.099 mM for phenylethanolamine (wild type enzyme, assay mixture consists of 25 microl of 0.5 M phosphate buffer (pH 8.0), 5 microl of [methyl-3H]S-adenosyl-L-methionine containing approximately 2.5 X 10 00000 dpm, varying amounts of phenylethanolamine and unlabeled S-adenosyl-L-methionine, 20 microl enzyme and water at 30°C.); 0.101 mM for phenylethanolamine (mutant E185Q, assay mixture consists of 25 microl of 0.5 M phosphate buffer (pH 8.0), 5 microl of [methyl-3H]S-adenosyl-L-methionine containing approximately 2.5 X 10 00000 dpm, varying amounts of phenylethanolamine and unlabeled S-adenosyl-L-methionine, 20 microl enzyme and water at 30°C.); 0.102 mM for phenylethanolamine (mutant E185A, assay mixture consists of 25 microl of 0.5 M phosphate buffer (pH 8.0), 5 microl of [methyl-3H]S-adenosyl-L-methionine containing approximately 2.5 X 10 00000 dpm, varying amounts of phenylethanolamine and unlabeled S-adenosyl-L-methionine, 20 microl enzyme and water at 30°C.); 0.179 mM for phenylethanolamine (mutant E219Q, assay mixture consists of 25 microl of 0.5 M phosphate buffer (pH 8.0), 5 microl of [methyl-3H]S-adenosyl-L-methionine containing approximately 2.5 X 10 00000 dpm, varying amounts of phenylethanolamine and unlabeled S-adenosyl-L-methionine, 20 microl enzyme and water at 30°C.); 0.32 mM for phenylethanolamine (mutant E185D, assay mixture consists of 25 microl of 0.5 M phosphate buffer (pH 8.0), 5 microl of [methyl-3H]S-adenosyl-L-methionine containing approximately 2.5 X 10 00000 dpm, varying amounts of phenylethanolamine and unlabeled S-adenosyl-L-methionine, 20 microl enzyme and water at 30°C.)
KM: 1.73 mM for phenylethanolamine (mutant Y35F, assay mixture consists of 25 microl of 0.5 M phosphate buffer (pH 8.0), 5 microl of [methyl-3H]S-adenosyl-L-methionine containing approximately 2.5 X 10 00000 dpm, varying amounts of phenylethanolamine and unlabeled S-adenosyl-L-methionine, 20 microl enzyme and water at 30°C.)
kcat: 0.00017 s-1 for phenylethanolamine (mutant E185Q, assay mixture consists of 25 microl of 0.5 M phosphate buffer (pH 8.0), 5 microl of [methyl-3H]S-adenosyl-L-methionine containing approximately 2.5 X 10 00000 dpm, varying amounts of phenylethanolamine and unlabeled S-adenosyl-L-methionine, 20 microl enzyme and water at 30°C.); 0.0028 s-1 for phenylethanolamine (mutant E185A, assay mixture consists of 25 microl of 0.5 M phosphate buffer (pH 8.0), 5 microl of [methyl-3H]S-adenosyl-L-methionine containing approximately 2.5 X 10 00000 dpm, varying amounts of phenylethanolamine and unlabeled S-adenosyl-L-methionine, 20 microl enzyme and water at 30°C.); 0.0048 s-1 for cis-(1R,2S)-2-amino-1-tetralol (wild type enzyme, assay mixture consists of 25 microl of 0.5 M phosphate buffer (pH 8.0), 5 microl of [methyl-3H]S-adenosyl-L-methionine containing approximately 2.5 X 10 00000 dpm, varying amounts of phenylethanolamine and unlabeled S-adenosyl-L-methionine, 20 microl enzyme and water at 30°C.); 0.0142 s-1 for phenylethanolamine (mutant E185D, assay mixture consists of 25 microl of 0.5 M phosphate buffer (pH 8.0), 5 microl of [methyl-3H]S-adenosyl-L-methionine containing approximately 2.5 X 10 00000 dpm, varying amounts of phenylethanolamine and unlabeled S-adenosyl-L-methionine, 20 microl enzyme and water at 30°C.); 0.0175 s-1 for phenylethanolamine (mutant Y35F, assay mixture consists of 25 microl of 0.5 M phosphate buffer (pH 8.0), 5 microl of [methyl-3H]S-adenosyl-L-methionine containing approximately 2.5 X 10 00000 dpm, varying amounts of phenylethanolamine and unlabeled S-adenosyl-L-methionine, 20 microl enzyme and water at 30°C.); 0.02 s-1 for octopamine (wild type enzyme, assay mixture consists of 25 microl of 0.5 M phosphate buffer (pH 8.0), 5 microl of [methyl-3H]S-adenosyl-L-methionine containing approximately 2.5 X 10 00000 dpm, varying amounts of phenylethanolamine and unlabeled S-adenosyl-L-methionine, 20 microl enzyme and water at 30°C.); 0.043 s-1 for phenylethanolamine (wild type enzyme, assay mixture consists of 25 microl of 0.5 M phosphate buffer (pH 8.0), 5 microl of [methyl-3H]S-adenosyl-L-methionine containing approximately 2.5 X 10 00000 dpm, varying amounts of phenylethanolamine and unlabeled S-adenosyl-L-methionine, 20 microl enzyme and water at 30°C.); 0.0483 s-1 for phenylethanolamine (mutant D267A, assay mixture consists of 25 microl of 0.5 M phosphate buffer (pH 8.0), 5 microl of [methyl-3H]S-adenosyl-L-methionine containing approximately 2.5 X 10 00000 dpm, varying amounts of phenylethanolamine and unlabeled S-adenosyl-L-methionine, 20 microl enzyme and water at 30°C.)
Variants: E185A (Kcat value is reduced by 15fold. Similar Km for phenylethanolamine and slightly lower Km for AdoMet than the wild type enzyme.); E185D (Kcat value is reduced by 3fold. Moderately increased Km values for phenylethanolamine and AdoMet); E185Q (kcat value reduced by about 300fold. Similar Km for phenylethanolamine and slightly lower Km for AdoMet than the wild type enzyme.); E219Q (The E219Q mutant has no effect on the catatlytic rate.); Y35F (reduced level of binding of phenylethanolamine and AdoMet. The catalytic rate is not greatly affected by the Y35F mutation.)
Crystal structure: hanging drop vapor diffusion using drops of 1 microl of protein and 1 microl of precipitant over 100 microl of precipitant [ 5-8% PEG 6K, 0.25 M LiCl, and 0.1 M sodium cacodylate (pH 5.5-6.0)]
Cloning: expressed in Escherichia coli
Names used: PNMT

Gee, C.L.; Nourse, A.; Hsin, A.Y.; Wu, Q.; Tyndall, J.D.; Grunewald, G.L.; McLeish, M.J.; Martin, J.L. Disulfide-linked dimers of human adrenaline synthesizing enzyme PNMT are catalytically active (2005), Biochim. Biophys. Acta, 1750, 82-92.
Organisms: Homo sapiens
Substrates and products: S-adenosyl-L-methionine + phenylethanolamine -> S-adenosyl-L-homocysteine + N-methylphenylethanolamine
KM: 0.0035 mM for S-adenosyl-L-methionine (purified in the absence of reducing agent, dimer, His-tagged); 0.095 mM for phenylethanolamine (purified in the absence of reducing agent, dimer, His-tagged)
kcat: 0.045 s-1 for phenylethanolamine (purified in the absence of reducing agent, dimer, His-tagged)
Variants: C139A (the C139A mutant separates into two forms on gel filtration, consistent with a monomer and dimer form, the equilibrium is significantly shifted in favour of the monomer. C139A mutant has similar kinetic constants as the wild type human phenylethanolamine N-methyltransferase); C48A (the C48A mutant separates into two forms on gel filtration, consistent with a monomer and dimer form, the equilibrium is significantly shifted in favour of the monomer. C48A mutant has similar kinetic constants as the wild type human phenylethanolamine N-methyltransferase. The monomer-dimer equilibrium in analytical ultracentrifugation for the dimer fractions of phenylethanolamine N-methyltransferase-His and C48A phenylethanolamine N-methyltransferase is 10fold lower than for the monomer fractions (Kd 35-64 microM and 305-551 microM, respectively). The relative Kd values show that C48A phenylethanolamine N-methyltransferase is less likely to form dimer than phenylethanolamine N-methyltransferase-His.); C48A/C139A (similar kinetic constants as the wild type human phenylethanolamine N-methyltransferase)
Subunits: dimer (gel filtration reveals the presence of two species at elution volumes consistent with monomeric and dimeric human phenylethanolamine N-methyltransferase. The more prominent peak corresponds to the dimer form. The amount of dimer can be reduced either by using a more elute concentration of the protein or by the addition of 0.5 mM DTT to the running buffer. SDS-PAGE can not distinguish between the two forms. Native PAGE clearly distinguishes between the two forms of human phenylethanolamine N-methyltransferase. Crystals from the dimer fraction grow faster. Monomer and dimer human phenylethanolamine N-methyltransferase have similar kinetic constatns. The monomer-dimer equilibruim in analytical ultracentrifugation for the dimer frations of phenylethanolamine N-methyltransferase-His and C48A phenylethanolamine N-methyltransferase is 10fold lower than for the monomer fractions (Kd 35-64 microM and 305-551 microM, respectively).)
Molecular weight: 30000 Da (SDS-PAGE); 30280 Da (analytical ultracentrifugation, non tagged phenylethanolamine N-methyltransferase, monomer); 60550 Da (analytical ultracentrifugation, non tagged phenylethanolamine N-methyltransferase, dimer)
Crystal structure: hanging drop vapour diffusion method is used with 2 mircol drops on 3 M sealed over 500 mircol or 100 microl precipitant in 24-well or 96-well trays. In the absence of reducing agents crystals grow on protein concentrations of 30 to 40 mg/ml and appear in two or three days. The addition of DTT inhibits formation of crystals under the same condition. Reduced and oxidized glutathione are added to PEG/LiCl crystallisation conditions, crystals only grow in drops where the amount of oxidized glutathione is higher than reduced, the ratio of 1:20 (reduced glutathione/oxidized glutathione) gives the largest crystals.
Cloning: expressed in Escherichia coli strain BL21(DE3)pLysS
Purification: 6X-histidine tagged phenylethanolamine N-methyltransferase purified on a 10 ml column and with gel filtration. Non-tagged phenylethanolamine N-methyltransferase is purified with DEAE-Sepharose and gel filtration.
Names used: hPNMT

Grunewald, G.L.; Seim, M.R.; Regier, R.C.; Criscione, K.R. Exploring the active site of phenylethanolamine N-methyltransferase with 1,2,3,4-tetrahydrobenz[h]isoquinoline inhibitors (2007), Bioorg. Med. Chem., 15, 1298-1310.
Organisms: Homo sapiens, Rattus norvegicus
Protein: male Spargue-Dawley rats [Rattus norvegicus]
Natural substrates and products: the enzyme binds to the alpha-adrenoreceptor [Rattus norvegicus]; S-adenosyl-L-methionine + norepinephrine -> S-adenosyl-L-homocysteine + epinephrine (last step in biosynthesis of epinephrine) [Homo sapiens, Rattus norvegicus]
Substrates and products: S-adenosyl-L-methionine + norepinephrine -> S-adenosyl-L-homocysteine + epinephrine [Homo sapiens, Rattus norvegicus]
Cofactors: S-adenosyl-L-methionine [Homo sapiens, Rattus norvegicus]
Inhibitors (-): 1,2,3,4-tetrahydrobenz[h]isoquinoline (the inhibitor forms hydrophobic interactions with Val53, Met258, Val272, and Val269 in the PNMT active site, binding site structure, overview) [Homo sapiens, Rattus norvegicus]; 1,2,3,4-tetrahydroisoquinoline (a nonselective inhibitor) [Homo sapiens, Rattus norvegicus]; 7-aminosulfonyl-1,2,3,4-tetrahydrobenz[h]isoquinoline [Homo sapiens]; 7-aminosulfonyl-1,2,3,4-tetrahydrobenz[h]isoquinoline hydrochloride [Homo sapiens, Rattus norvegicus]; 7-bromo-1,2,3,4-tetrahydrobenzo[h]isoquinoline (7-bromo-1,2,3,4-tetrahydroben[h]isoquinoline is 2fold more potent as an inhibitor of phenylethanolamine N-methyltransferase than 1,2,3,4-tetrahydroben[h]isoquinoline.) [Homo sapiens]; 7-bromo-1,2,3,4-tetrahydrobenz[h]isoquinoline [Homo sapiens, Rattus norvegicus]; 7-bromo-1,2,3,4-tetrahydrobenz[h]isoquinoline hydrochloride [Homo sapiens, Rattus norvegicus]; 7-cyano-1,2,3,4-tetrahydrobenz[h]isoquinoline [Homo sapiens]; 7-cyano-1,2,3,4-tetrahydrobenz[h]isoquinoline hydrochloride [Homo sapiens, Rattus norvegicus]; 7-hydroxy-1,2,3,4-tetrahydrobenz[h]isoquinoline [Homo sapiens]; 7-hydroxy-1,2,3,4-tetrahydrobenz[h]isoquinoline hydrochloride [Homo sapiens, Rattus norvegicus]; 7-methoxy-1,2,3,4-tetrahydrobenz[h]isoquinoline [Homo sapiens]; 7-methoxy-1,2,3,4-tetrahydrobenz[h]isoquinoline hydrochloride [Homo sapiens, Rattus norvegicus]; 7-nitro-1,2,3,4-tetrahydrobenz[h]isoquinoline [Homo sapiens]; 7-nitro-1,2,3,4-tetrahydrobenz[h]isoquinoline hydrochloride [Homo sapiens, Rattus norvegicus]; inhibitor docking studies, molecular modelling; the addition of a 7-substituent (NO2, SO2NH2, OMe, OH, or CN) to 1,2,3,4-tetrahydroben[h]isoquinoline does not lead to an increase in phenylethanolamine N-methyltransferase inhibitory potency. [Homo sapiens]; inhibitor docking studies, molecular modelling [Rattus norvegicus]
Ki: 0.00022 mM for 7-bromo-1,2,3,4-tetrahydrobenzo[h]isoquinoline [Homo sapiens]; 0.00022 mM for 7-bromo-1,2,3,4-tetrahydrobenz[h]isoquinoline (pH 8.0, 37°C) [Homo sapiens]; 0.00022 mM for 7-bromo-1,2,3,4-tetrahydrobenz[h]isoquinoline (pH 7.7, 25°C) [Rattus norvegicus]; 0.00049 mM for 1,2,3,4-tetrahydrobenz[h]isoquinoline (pH 8.0, 37°C) [Homo sapiens]; 0.00049 mM for 1,2,3,4-tetrahydrobenz[h]isoquinoline (pH 7.7, 25°C) [Rattus norvegicus]; 0.0009 mM for 7-nitro-1,2,3,4-tetrahydrobenz[h]isoquinoline [Homo sapiens]; 0.00091 mM for 7-hydroxy-1,2,3,4-tetrahydrobenz[h]isoquinoline [Homo sapiens]; 0.0021 mM for 7-methoxy-1,2,3,4-tetrahydrobenz[h]isoquinoline [Homo sapiens]; 0.0023 mM for 7-cyano-1,2,3,4-tetrahydrobenz[h]isoquinoline [Homo sapiens]; 0.0058 mM for 1,2,3,4-tetrahydroisoquinoline (pH 8.0, 37°C) [Homo sapiens]; 0.0058 mM for 1,2,3,4-tetrahydroisoquinoline (pH 7.7, 25°C) [Rattus norvegicus]; 0.033 mM for 7-aminosulfonyl-1,2,3,4-tetrahydrobenz[h]isoquinoline [Homo sapiens]
pH optimum: 7.7 (assay at, docking to alpha-adenosyl receptor) [Rattus norvegicus]; 8 (assay at, docking to inhibitors) [Homo sapiens]
Temperature optimum: 25 °C (assay at, docking to alpha-adenosyl receptor) [Rattus norvegicus]; 37 °C (assay at, docking to inhibitors) [Homo sapiens]
Cloning: expressed in Eschrischia coli [Homo sapiens]; expression of C-terminally His6-tagged wild-type enzyme [Homo sapiens]
Application: a potent inhibitor of phenylethanolamine N-methyltransferase, which exhibits minimal affinity for the alpha2-adrenoceptor and is able to cross the brain-blood-barrier, would be a useful pharmacological tool for defining the role of epinephrine in the central nervous systhem. [Homo sapiens]
Names used: PNMT [Homo sapiens, Rattus norvegicus]

Grunewald, G.L.; Romero, F.A.; Seim, M.R.; Criscione, K.R.; Deupree, J.D.; Spackman, C.C.; Bylund, D.B. Exploring the active site of phenylethanolamine N-methyltransferase with 3-hydroxyethyl- and 3-hydroxypropyl-7-substituted-1,2,3,4-tetrahydroisoquinolines (2005), Bioorg. Med. Chem. Lett., 15, 1143-1147.
Organisms: Homo sapiens
Inhibitors (-): 3-hydroxyethyl-7-bromo-1,2,3,4-tetrahydroisoquinoline; 3-hydroxyethyl-7-nitro-1,2,3,4-tetrahydroisoquinoline; 3-hydroxypropyl-7-bromo-1,2,3,4-tetrahydroisoquinoline (extension of the 3-hydroxyalkyl chain by just one carbon results in a significant loss in phenylethanolamine N-methyltransferse inhibitory potency); 3-hydroxypropyl-7-nitro-1,2,3,4-tetrahydroisoquinoline (extension of the 3-hydroxyalkyl chain by just one carbon results in a significant loss in phenylethanolamine N-methyltransferse inhibitory potency)
Ki: 0.00035 mM for 3-hydroxyethyl-7-bromo-1,2,3,4-tetrahydroisoquinoline; 0.00051 mM for 3-hydroxyethyl-7-nitro-1,2,3,4-tetrahydroisoquinoline; 0.0014 mM for 3-hydroxypropyl-7-nitro-1,2,3,4-tetrahydroisoquinoline; 0.0017 mM for 3-hydroxypropyl-7-bromo-1,2,3,4-tetrahydroisoquinoline
Cloning: expressed in Escherichia coli

Grunewald, G.L.; Lu, J.; Criscione, K.R.; Okoro, C.O. Inhibitors of phenylethanolamine N-methyltransferase devoid of alpha2-adrenoceptor affinity (2005), Bioorg. Med. Chem. Lett., 15, 5319-5323.
Organisms: Homo sapiens
Protein: the phenylethanolamine N-methyltransferase inhibitory potency of 3-trifluoromethyl-1,2,3,4-tetrahydroisoquinoline is lower than the of other 1,2,3,4-tetrahydroisoquinolines, some of them show good selectivity due to their extremely low alpha2-adrenoceptor affinity
Inhibitors (-): 3-trifluoromethyl-1,2,3,4-tetrahydroisoquinolines (several 3-trifluoromethyl-1,2,3,4-tetrahydroisoquinolines and some enantiomers of 3-trifuoromethyl-1,2,3,4-tetrahydroisoquinolines. For the phenylethanolamine N-methyltransferase inhibitory potency of different 3-trifuoromethyl-1,2,3,4-tetrahydroisoquinolines, compounds bearing a lipophilic 7-substituent show higher potency than compounds bearing a hydrophilic 7-substituent. Comparison to the inhibitory activity of the entantiomers of the most potent racemates show that the R-enantiomers are approximately 4fold as potent as their corresponding S-enantiomers.)
Names used: PNMT

Cleary, S.; Brouwers, F.M.; Eisenhofer, G.; Pacak, K.; Christie, D.L.; Lipski, J.; McNeil, A.R.; Phillips, J.K. Expression of the noradrenaline transporter and phenylethanolamine N-methyltransferase in normal human adrenal gland and phaeochromocytoma (2005), Cell Tissue Res., 322, 443-453.
Organisms: Homo sapiens, Rattus norvegicus
Protein: immunohistochemical analysis in normal human medulla shows a expression of phenylethanolamine N-methyltransferase localized to the cytoplasm. All tyrosine hydroxylase-positive cells contain phenylethanolamine N-methyltransferase. All normal human chromaffin cells also strongly express noradrenaline transporter, which is always colocalized with phenylethanolamine N-methyltransferase. Double-labeling experiments on phaeochromocytoma tissue reveals, that the expression of phenylethanolamine N-methyltransferase is variable, ranging from strong to weak to absent. The immunohistochemical detection of phenylethanolamine N-methyltransferase correlates with the presence of adrenaline in all but one sample (but the intensitiy levels do not correlate). In human phaeochromocytomas the expression of the noradrenaline transporter is not consistently co-localized with phenylethanolamine N-methyltransferase. [Homo sapiens]; Wistar rats, 6-12 weeks, either sex. In the immunohistochemistry experiment phenylethanolamine N-methyltransferase demonstrate strong staining in the majority of cells, representing the adrenergic cell population. [Rattus norvegicus]
Source tissue: chromaffin cell [Homo sapiens, Rattus norvegicus]; pheochromocytoma cell (neuroendocrine tumour of chromaffin cells) [Homo sapiens]
Names used: PNMT [Homo sapiens, Rattus norvegicus]

Kvetnansky, R.; Kubovcakova, L.; Tillinger, A.; Micutkova, L.; Krizanova, O.; Sabban, E.L. Gene expression of phenylethanolamine N-methyltransferase in corticotropin-releasing hormone knockout mice during stress exposure (2006), Cell. Mol. Neurobiol., 26, 735-754.
Organisms: Mus musculus, Rattus norvegicus
Protein: male corticotropin-releasing hormone knockout mice (C57B1/129SV, 20-25 g, approximately 12 weeks old) and wild type mice [Mus musculus]; male Sprague-Dawley rats, 260-320 g, approximately 12 weeks old [Rattus norvegicus]
Source tissue: stellate ganglion (higher levels of phenylethanolamine N-methyltransferase in stellate ganglia of mice compared with rats. Phenylethanolamine N-methyltransferase mRNA is present in stellate ganglia. Immobilization stress increases the gene expression of phenylethanolamine N-methyltransferase in stellate ganglia of rats, the highest levels of phenylethanolamine N-methyltransferase mRNA are immediatetly after and 3 h after the end of a stressful stimulus, while recovery to control levels occurs 6 h after the termination of immobilization. Immobilization repeated seven times further increases mRNA levels of phenylethanolamine N-methyltransferase in stellate ganglia of rats. There is no change in phenylethanol N-methyltransferase protein levels in stellate ganglia after a single immobilization, but protein levels are increased after repeated immobilization stress exposure.) [Rattus norvegicus]; stellate ganglion (higher levels of phenylethanolamine N-methyltransferase in stellate ganglia of mice compared with rats. There are differences in noradrenaline and adrenaline concentration in stellate ganglia between wild type and knock out mice under basal and under stress conditons. Phenylethanolamine N-methyltransferase mRNA is present in stellate ganglia. There is an increase in phenylethanolamine N-methyltransferase mRNA levels in stellate ganglia of WT mice after exposure to single and also an increase in phenylethanolamine N-methyltransferase mRNA and protein levels after repeated immobilization compared with the unstressed control group. In corticotropin-releasing hormone knockout mice, no increase in phenylethanolamine N-methyltransferase gene expression and protein level occurs either after single or after repeated immobilization stress exposure.) [Mus musculus]
Names used: PNMT [Mus musculus, Rattus norvegicus]

Evinger, M.J.; Powers, J.F.; Tischler, A.S. Transcriptional silencing of glucocorticoid-inducible phenylethanolamine N-methyltransferase expression by sequential signaling events (2007), Exp. Cell Res., 313, 772-781.
Organisms: Mus musculus
Protein: mouse pheochromocytoma cell lines 862L and 10/9CRC1 from tumors arising in separate mice with a heterozygous knockout of the neurofibromatosis gene Nf1
Natural substrates and products: the phenylethanolamine N-methyltransferase GRE plays a necessary, but not sufficient role in the transcriptional aspects to the control mechanism. Analyses implicate the participation of sequences in the distal 5´promoter of this gene.
Source tissue: 10/9CRC1 cell (pheochromocytoma cell line); 862L cell (pheochromocytoma cell line); adrenal gland (adrenergic chromaffin cells and medullary tissue); chromaffin cell (phenylethanolamine N-methyltransferase mRNA levels are 30fold increased by dexamethasone. Glial cell line-derived neurotrophic factor and cpt-cAMP each exert negligible influence on baseline phenylethanolamine N-methyltransferase mRNA levels. cAMP effectively blocks dexamethasone induction of phenylethanolamine N-methyltransferase mRNA.); pheochromocytoma cell (pheochromocytomas are tumors of adrenal chromaffin cells. Phenylethanolamine N-methyltransferase mRNA levels are markedly increased by glucocorticoid administration. Dexamethasone elicites approximately 800fold increases in phenylethanolamine N-methyltransferase mRNA levels in mouse pheochromocytoma 862L cells and approximately 75fold increases for mouse pheochromocytoma 10/9CR1 cells. Glial cell line-derived neurotrophic factor and cpt-cAMP alone each produce little or no change in baseline phenylethanolamine N-methyltransferase mRNA levels. In both cell lines, dexamethasone-stimulated increases in phenylethanolamine N-methyltranferase mRNA levels are reduced approximately 90% by prior tratment with cAMP. Glial cell line-derived neurotrophic factor reduces dexamethasone effects on phenylethanolamine N-methyltransferase mRNA levels by 40% in mouse pheochromocytoma 862L cells, while not supressing the dexamethasone response in mouse pheochromocytoma 10/9CRC1 cells. Pretreatment with cAMP and afterwards treatment with glial cell line-derived neurotrophic factor before additon of dexamethasone reduced phenylethanolamine N-methyltransferase expression in mouse pheochromocytoma 862L and 10/9CRC1 cells to 0.1% and 5.5% of their corresponding DEX induced maxima.)
Variants: construction of PNMT promoter constructs using nested deletion constructs treated with DEX or sequentially with GDNF/cAMP/DEX, the suppression of PNMT induction is reversible
Cloning: expression analysis, transcriptional response of the PNMT gene to GDNF and cpt-cAMP involves distal portions of the PNMT promoter, transient expression of PNMT promoter constructs in MPC 10/9CRC1 cultures
Names used: PNMT

Wu, Q.; Gee, C.L.; Lin, F.; Tyndall, J.D.; Martin, J.L.; Grunewald, G.L.; McLeish, M.J. Structural, mutagenic, and kinetic analysis of the binding of substrates and inhibitors of human phenylethanolamine N-methyltransferase (2005), J. Med. Chem., 48, 7243-7252.
Organisms: Homo sapiens
Protein: PNMT (P11086) (expression plasmid pET17PNMT-his)
Substrates and products: 3-trifluoromethylphenylethanolamine + S-adenosyl-L-methionine -> ?; anti-9-amino-6-(trifluoromethyl)benzonorbornene + S-adenosyl-L-methionine -> ?; S-adenosyl-L-methionine + phenylethanolamine -> S-adenosyl-L-homocysteine + N-methylphenylethanolamine
Inhibitors (-): 2,3-dichloro-alpha-methylbenzylamine; 3,4-dichloroamphetamine; 7-iodo-1,2,3,4-tetrahydroisoquinoline; 7-nitro-1,2,3,4-tetrahydroisoquinoline; LY134046 (2,3,4,5-tetrahydro-1H-2-benzyzepine derivate with two chloro substituents on the aromatic ring. Is able to cross the blood-brain barrier.); SKF 29661 (1,2,3,4-tetrahydroisoquinoline derivate); SKF 64139 (1,2,3,4-tetrahydroisoquinoline derivate with two chloro substituents on the aromatic ring. Is able to cross the blood-brain barrier.)
Ki: 0.00000155 mM for SKF 64139 (wild type enzyme, inhibition assay containing a fixed concentration of S-adenosyl-L-methionine and variable concentrations of the inhibitor and phenylethanolamine); 0.0000044 mM for LY134046 (wild type enzyme, inhibition assay containing a fixed concentration of S-adenosyl-L-methionine and variable concentrations of the inhibitor and phenylethanolamine); 0.000019 mM for SKF 64139 (mutant V53A, inhibition assay containing a fixed concentration of S-adenosyl-L-methionine and variable concentrations of the inhibitor and phenylethanolamine); 0.0000225 mM for LY134046 (mutant V53A, inhibition assay containing a fixed concentration of S-adenosyl-L-methionine and variable concentrations of the inhibitor and phenylethanolamine); 0.0000265 mM for SKF 64139 (mutant K57A, inhibition assay containing a fixed concentration of S-adenosyl-L-methionine and variable concentrations of the inhibitor and phenylethanolamine); 0.00004 mM for 7-nitro-1,2,3,4-tetrahydroisoquinoline (wild type enzyme, inhibition assay containing a fixed concentration of S-adenosyl-L-methionine and variable concentrations of the inhibitor and phenylethanolamine); 0.000056 mM for 7-nitro-1,2,3,4-tetrahydroisoquinoline (binding of the inhibitor to the wild type human phenylethanolamine N-methyltransferase S-adenosyl-L-methionine complex); 0.000057 mM for SKF 29661 (binding of the inhibitor to the wild type human phenylethanolamine N-methyltransferase S-adenosyl-L-methionine complex); 0.000072 mM for 2,3-dichloro-alpha-methylbenzylamine (binding of the inhibitor to the wild type human phenylethanolamine N-methyltransferase S-adenosyl-L-methionine complex); 0.000078 mM for 7-nitro-1,2,3,4-tetrahydroisoquinoline (wild type enzyme, inhibition assay containing a fixed concentration of S-adenosyl-L-methionine and variable concentrations of the inhibitor and phenylethanolamine); 0.0000906 mM for LY134046 (mutant K57A, inhibition assay containing a fixed concentration of S-adenosyl-L-methionine and variable concentrations of the inhibitor and phenylethanolamine); 0.00012 mM for SKF 29661 (wild type enzyme, inhibition assay containing a fixed concentration of S-adenosyl-L-methionine and variable concentrations of the inhibitor and phenylethanolamine); 0.000121 mM for 2,3-dichloro-alpha-methylbenzylamine (wild type enzyme, inhibition assay containing a fixed concentration of S-adenosyl-L-methionine and variable concentrations of the inhibitor and phenylethanolamine); 0.00013 mM for 7-nitro-1,2,3,4-tetrahydroisoquinoline (mutant V53A, inhibition assay containing a fixed concentration of S-adenosyl-L-methionine and variable concentrations of the inhibitor and phenylethanolamine); 0.00059 mM for LY134046 (mutant D267A, inhibition assay containing a fixed concentration of S-adenosyl-L-methionine and variable concentrations of the inhibitor and phenylethanolamine); 0.00062 mM for SKF 29661 (mutant V53A, inhibition assay containing a fixed concentration of S-adenosyl-L-methionine and variable concentrations of the inhibitor and phenylethanolamine); 0.00074 mM for 7-nitro-1,2,3,4-tetrahydroisoquinoline (mutant K57A, inhibition assay containing a fixed concentration of S-adenosyl-L-methionine and variable concentrations of the inhibitor and phenylethanolamine); 0.000999 mM for SKF 64139 (mutant D267A, inhibition assay containing a fixed concentration of S-adenosyl-L-methionine and variable concentrations of the inhibitor and phenylethanolamine); 0.00133 mM for 2,3-dichloro-alpha-methylbenzylamine (free wild type human phenylethanolamine N-methyltransferase); 0.001375 mM for SKF 64139 (mutant E219A, inhibition assay containing a fixed concentration of S-adenosyl-L-methionine and variable concentrations of the inhibitor and phenylethanolamine); 0.00227 mM for 3,4-dichloroamphetamine (binding of the inhibitor to the wild type human phenylethanolamine N-methyltransferase S-adenosyl-L-methionine complex); 0.00236 mM for 7-nitro-1,2,3,4-tetrahydroisoquinoline (free wild type human phenylethanolamine N-methyltransferase)
Ki: 0.00284 mM for SKF 29661 (free wild type human phenylethanolamine N-methyltransferase); 0.00312 mM for LY134046 (mutant E219A, inhibition assay containing a fixed concentration of S-adenosyl-L-methionine and variable concentrations of the inhibitor and phenylethanolamine); 0.00364 mM for 3,4-dichloroamphetamine (wild type enzyme, inhibition assay containing a fixed concentration of S-adenosyl-L-methionine and variable concentrations of the inhibitor and phenylethanolamine); 0.0069 mM for SKF 29661 (mutant D57A, inhibition assay containing a fixed concentration of S-adenosyl-L-methionine and variable concentrations of the inhibitor and phenylethanolamine); 0.0148 mM for 3,4-dichloroamphetamine (free wild type human phenylethanolamine N-methyltransferase); 0.0179 mM for 7-nitro-1,2,3,4-tetrahydroisoquinoline (mutant E219A, inhibition assay containing a fixed concentration of S-adenosyl-L-methionine and variable concentrations of the inhibitor and phenylethanolamine); 0.067 mM for 7-nitro-1,2,3,4-tetrahydroisoquinoline (mutant D267A, inhibition assay containing a fixed concentration of S-adenosyl-L-methionine and variable concentrations of the inhibitor and phenylethanolamine); 0.189 mM for SKF 29661 (mutant E219A, inhibition assay containing a fixed concentration of S-adenosyl-L-methionine and variable concentrations of the inhibitor and phenylethanolamine); 0.321 mM for SKF 29661 (mutant D267A, inhibition assay containing a fixed concentration of S-adenosyl-L-methionine and variable concentrations of the inhibitor and phenylethanolamine)